Organism: Homo sapiens
Specific function: Transport urate and fructose. May have a role in the urate reabsorption by proximal tubules. Also transports glucose at low rate.

## Gene Ontology
Biological process: urate metabolic process; glucose transport
Cellular component: integral to membrane; nuclear envelope; integral to plasma membrane; plasma membrane
Molecular function: sugar:hydrogen symporter activity; glucose transmembrane transporter activity

Protein: Solute carrier family 2, facilitated glucose transporter member 9 (gene SLC2A9, UniProt Q9NRM0, HMDBP11770, locus 4p16.1); also called Glucose transporter type 9, GLUT-9